Organism: Aquifex aeolicus (strain VF5)

Sub-pathway: L-glutamate 5-semialdehyde from L-glutamate
Step 1 of 2: Glutamate 5-kinase, gene proB (aq_1134), UniProt O67209, EC 2.7.2.11
  L-glutamate + ATP = L-glutamyl 5-phosphate + ADP [RHEA:14877]
  Location: Cytoplasm
  Function: Catalyzes the transfer of a phosphate group to glutamate to form L-glutamate 5-phosphate.
  Evidence for the pathway: by sequence model
Step 2 of 2: Gamma-glutamyl phosphate reductase, gene proA (aq_1071), UniProt O67166, EC 1.2.1.41
  L-glutamate 5-semialdehyde + phosphate + NADP(+) = L-glutamyl 5-phosphate + NADPH + H(+) [RHEA:19541]
  Location: Cytoplasm
  Function: Catalyzes the NADPH-dependent reduction of L-glutamate 5-phosphate into L-glutamate 5-semialdehyde and phosphate. The product spontaneously undergoes cyclization to form 1-pyrroline-5-carboxylate.
  Evidence for the pathway: by sequence model

Sub-pathway: L-proline from L-glutamate 5-semialdehyde
Step 1 of 1: Pyrroline-5-carboxylate reductase, gene proC (aq_166), UniProt O66553, EC 1.5.1.2
  L-proline + NADP(+) = (S)-1-pyrroline-5-carboxylate + NADPH + 2 H(+) [RHEA:14109]
  L-proline + NAD(+) = (S)-1-pyrroline-5-carboxylate + NADH + 2 H(+) [RHEA:14105]
  Location: Cytoplasm
  Evidence for the pathway: by sequence model

Pathway: L-proline biosynthesis (amino-acid biosynthesis) in Aquifex aeolicus (strain VF5).
